Curated chemical-gene interactions, Comparative Toxicogenomics Database
Organism: Mus musculus

Effects on cell and tissue processes:
- the compound inhibits the reaction [[GPX1 gene mutant form results in decreased susceptibility to Acetylcholine] which results in decreased relaxation of vascular associated smooth muscle], in Aorta, Cells, Cultured (PMID 24296279)

Compound: sepiapterin (MeSH C016727)
